Transport Inner Membrane in an organism that the file does not name (part 2 of 2)
Subsystem of OptFlux repository model iCA1273, a genome-scale metabolic model of an organism that the file does not name. It holds 297 reactions and 222 genes.

156. 3 3 hydroxyphenyl propionate transport via proton symport reversible periplasm (HPPPNt2rpp)
   3 3 hydroxy phenyl propionate [periplasm] + H+ [periplasm] <=> 3 3 hydroxy phenyl propionate [cytosol] + H+ [cytosol]
   Genes: ECW_m0431

157. Hypoxanthine transport periplasm (HYXNtpp)
   Hypoxanthine [periplasm] <=> Hypoxanthine [cytosol]

158. L idonate transport via proton symport reversible periplasm (IDONt2rpp), EC 3.6.3
   H+ [periplasm] + L Idonate [periplasm] <=> H+ [cytosol] + L Idonate [cytosol]
   Genes: ECW_m4625

159. L isoleucine transport via ABC system periplasm (ILEabcpp)
   ATP [cytosol] + H2O [cytosol] + L Isoleucine [periplasm] => ADP [cytosol] + H+ [cytosol] + L Isoleucine [cytosol] + Phosphate [cytosol]
   Genes: ECW_m3713 and ECW_m3714 and ECW_m3716 and ECW_m3721 and ECW_m3715

160. L isoleucine reversible transport via proton symport periplasm (ILEt2rpp)
   H+ [periplasm] + L Isoleucine [periplasm] <=> H+ [cytosol] + L Isoleucine [cytosol]
   Genes: ECW_m0470

161. Namyo inositol symporter periplasm (INOSTt4pp)
   myo Inositol [periplasm] + Sodium [periplasm] => myo Inositol [cytosol] + Sodium [cytosol]
   Genes: ECW_m3979

162. inosine transport in via proton symport periplasm (INSt2pp)
   H+ [periplasm] + Inosine [periplasm] => H+ [cytosol] + Inosine [cytosol]
   Genes: ECW_m3222

163. isethionate transport via ABC system periplasm (ISETACabcpp)
   ATP [cytosol] + H2O [cytosol] + Isethionic acid [periplasm] => ADP [cytosol] + H+ [cytosol] + Isethionic acid [cytosol] + Phosphate [cytosol]
   Genes: (ECW_m0439 and ECW_m0440 and ECW_m0441) or (ECW_m1046 and ECW_m1043 and ECW_m1044)

164. KDO 2 lipid IV A transport via ABC system periplasm (K2L4Aabcpp)
   ATP [cytosol] + H2O [cytosol] + KDO 2 lipid IV A [cytosol] => ADP [cytosol] + H+ [cytosol] + KDO 2 lipid IV A [periplasm] + Phosphate [cytosol]
   Genes: ECW_m1024

165. L leucine transport via ABC system periplasm (LEUabcpp)
   ATP [cytosol] + H2O [cytosol] + L Leucine [periplasm] => ADP [cytosol] + H+ [cytosol] + L Leucine [cytosol] + Phosphate [cytosol]
   Genes: (ECW_m3713 and ECW_m3714 and ECW_m3716 and ECW_m3721 and ECW_m3715) or (ECW_m3713 and ECW_m3714 and ECW_m3716 and ECW_m3717 and ECW_m3715)

166. L leucine reversible transport via proton symport periplasm (LEUt2rpp)
   H+ [periplasm] + L Leucine [periplasm] <=> H+ [cytosol] + L Leucine [cytosol]
   Genes: ECW_m0470

167. L Lyxose transport via proton symport periplasm (LYXt2pp)
   H+ [periplasm] + L Lyxose [periplasm] => H+ [cytosol] + L Lyxose [cytosol]
   Genes: ECW_m4216

168. L lactate reversible transport via proton symport periplasm (L_LACt2rpp)
   H+ [periplasm] + L Lactate [periplasm] <=> H+ [cytosol] + L Lactate [cytosol]
   Genes: ECW_m3882 or ECW_m3240

169. D Malate transport via proton symport 2 H periplasm (MALDt2_2pp)
   2 H+ [periplasm] + D Malate [periplasm] => 2 H+ [cytosol] + D Malate [cytosol]
   Genes: ECW_m3791

170. maltohexaose transport via ABC system periplasm (MALTHXabcpp)
   ATP [cytosol] + H2O [cytosol] + Maltohexaose [periplasm] => ADP [cytosol] + H+ [cytosol] + Maltohexaose [cytosol] + Phosphate [cytosol]
   Genes: ECW_m4397 and ECW_m4396 and ECW_m4395 and ECW_m4399

171. maltopentaose transport via ABC system periplasm (MALTPTabcpp)
   ATP [cytosol] + H2O [cytosol] + Maltopentaose [periplasm] => ADP [cytosol] + H+ [cytosol] + Maltopentaose [cytosol] + Phosphate [cytosol]
   Genes: ECW_m4397 and ECW_m4396 and ECW_m4395 and ECW_m4399

172. Maltotriose transport via ABC system periplasm (MALTTRabcpp), EC 3.6.3
   ATP [cytosol] + H2O [cytosol] + Maltotriose [periplasm] => ADP [cytosol] + H+ [cytosol] + Maltotriose [cytosol] + Phosphate [cytosol]
   Genes: ECW_m4397 and ECW_m4396 and ECW_m4395 and ECW_m4399

173. maltotetraose transport via ABC system periplasm (MALTTTRabcpp), EC 3.6.3
   ATP [cytosol] + H2O [cytosol] + Maltotetraose [periplasm] => ADP [cytosol] + H+ [cytosol] + Maltotetraose [cytosol] + Phosphate [cytosol]
   Genes: ECW_m4397 and ECW_m4396 and ECW_m4395 and ECW_m4399

174. maltose transport via ABC system periplasm (MALTabcpp), EC 3.6.3.19
   ATP [cytosol] + H2O [cytosol] + Maltose [periplasm] => ADP [cytosol] + H+ [cytosol] + Maltose [cytosol] + Phosphate [cytosol]
   Genes: ECW_m4397 and ECW_m4396 and ECW_m4395 and ECW_m4399

175. maltose transport via PEPPyr PTS periplasm (MALTptspp)
   Maltose [periplasm] + Phosphoenolpyruvate [cytosol] => Maltose 6' phosphate [cytosol] + Pyruvate [cytosol]
   Genes: ECW_m2646 and ECW_m1787 and ECW_m2644 and ECW_m2645

176. Malate transport via proton symport 2 H periplasm (MALt2_2pp)
   2 H+ [periplasm] + L Malate [periplasm] => 2 H+ [cytosol] + L Malate [cytosol]
   Genes: ECW_m3791

177. Malate transport via proton symport 3 H periplasm (MALt2_3pp)
   3 H+ [periplasm] + L Malate [periplasm] => 3 H+ [cytosol] + L Malate [cytosol]
   Genes: ECW_m4483 or ECW_m4499

178. Mannose 6 phosphate transport via phosphate antiport periplasm (MAN6Pt6_2pp)
   D Mannose 6 phosphate [periplasm] + 2 Phosphate [cytosol] => D Mannose 6 phosphate [cytosol] + 2 Phosphate [periplasm]
   Genes: ECW_m3964

179. 2 O alpha mannosyl D glycerate transport via PEPPyr PTS periplasm (MANGLYCptspp)
   2 alpha D Mannosyl D glycerate [periplasm] + Phosphoenolpyruvate [cytosol] => 2 alpha D Mannosyl 6 phosphate D glycerate [cytosol] + Pyruvate [cytosol]
   Genes: ECW_m0785 and ECW_m2644 and ECW_m2645

180. D mannose transport via PEPPyr PTS periplasm (MANptspp)
   D Mannose [periplasm] + Phosphoenolpyruvate [cytosol] => D Mannose 6 phosphate [cytosol] + Pyruvate [cytosol]
   Genes: ECW_m1987 and ECW_m1988 and ECW_m1989 and ECW_m2644 and ECW_m2645

181. D methionine transport via ABC system periplasm (METDabcpp)
   ATP [cytosol] + H2O [cytosol] + D Methionine [periplasm] => ADP [cytosol] + H+ [cytosol] + D Methionine [cytosol] + Phosphate [cytosol]
   Genes: ECW_m0195 and ECW_m0196 and ECW_m0194

182. L methionine S oxide transport via ABC system periplasm (METSOX1abcpp)
   ATP [cytosol] + H2O [cytosol] + L Methionine Sulfoxide [periplasm] => ADP [cytosol] + H+ [cytosol] + L Methionine Sulfoxide [cytosol] + Phosphate [cytosol]

183. L methionine R oxide transport via ABC system periplasm (METSOX2abcpp)
   ATP [cytosol] + H2O [cytosol] + L methionine R sulfoxide [periplasm] => ADP [cytosol] + H+ [cytosol] + L methionine R sulfoxide [cytosol] + Phosphate [cytosol]

184. L methionine transport via ABC system periplasm (METabcpp)
   ATP [cytosol] + H2O [cytosol] + L Methionine [periplasm] => ADP [cytosol] + H+ [cytosol] + L Methionine [cytosol] + Phosphate [cytosol]
   Genes: ECW_m0195 and ECW_m0196 and ECW_m0194

185. mannitol transport via PEPPyr PTS periplasm (MNLptspp)
   D Mannitol [periplasm] + Phosphoenolpyruvate [cytosol] => D Mannitol 1 phosphate [cytosol] + Pyruvate [cytosol]
   Genes: ECW_m3875 and ECW_m2644 and ECW_m2645

186. manganese Mn2 transport in via proton symport periplasm (MNt2pp)
   H+ [periplasm] + Mn2+ [periplasm] => H+ [cytosol] + Mn2+ [cytosol]
   Genes: ECW_m2624

187. methanesulfonate transport via ABC system periplasm (MSO3abcpp)
   ATP [cytosol] + H2O [cytosol] + methanesulfonate [periplasm] => ADP [cytosol] + H+ [cytosol] + methanesulfonate [cytosol] + Phosphate [cytosol]
   Genes: ECW_m1046 and ECW_m1043 and ECW_m1044

188. Nicotinic acid uptake periplasm (NACtpp)
   Nicotinate [periplasm] => Nicotinate [cytosol]

189. NMN permease periplasm (NMNPtpp)
   NMN [periplasm] => NMN [cytosol]
   Genes: ECW_m0806

190. NMN transport via NMN glycohydrolase periplasm (NMNt7pp), EC 3.2.2.14
   H2O [cytosol] + NMN [periplasm] => H+ [cytosol] + Nicotinamide [cytosol] + alpha D Ribose 5 phosphate [cytosol]

191. Orotate transport via proton symport 2 H periplasm (OROTt2_2pp)
   2 H+ [periplasm] + Orotate [periplasm] => 2 H+ [cytosol] + Orotate [cytosol]
   Genes: ECW_m3791

192. phosphatidate transport via ABC system n C120 periplasm (PA120abcpp)
   ATP [cytosol] + H2O [cytosol] + 1 2 didodecanoyl sn glycerol 3 phosphate [cytosol] => ADP [cytosol] + H+ [cytosol] + 1 2 didodecanoyl sn glycerol 3 phosphate [periplasm] + Phosphate [cytosol]
   Genes: ECW_m1024

193. phosphatidate transport via ABC system n C140 periplasm (PA140abcpp)
   ATP [cytosol] + H2O [cytosol] + 1 2 ditetradecanoyl sn glycerol 3 phosphate [cytosol] => ADP [cytosol] + H+ [cytosol] + 1 2 ditetradecanoyl sn glycerol 3 phosphate [periplasm] + Phosphate [cytosol]
   Genes: ECW_m1024

194. phosphatidate transport via ABC system n C141 periplasm (PA141abcpp)
   ATP [cytosol] + H2O [cytosol] + 1 2 ditetradec 7 enoyl sn glycerol 3 phosphate [cytosol] => ADP [cytosol] + H+ [cytosol] + 1 2 ditetradec 7 enoyl sn glycerol 3 phosphate [periplasm] + Phosphate [cytosol]
   Genes: ECW_m1024

195. phosphatidate transport via ABC system n C160 periplasm (PA160abcpp)
   ATP [cytosol] + H2O [cytosol] + 1 2 dihexadecanoyl sn glycerol 3 phosphate [cytosol] => ADP [cytosol] + H+ [cytosol] + 1 2 dihexadecanoyl sn glycerol 3 phosphate [periplasm] + Phosphate [cytosol]
   Genes: ECW_m1024

196. phosphatidate transport via ABC system n C161 periplasm (PA161abcpp)
   ATP [cytosol] + H2O [cytosol] + 1 2 dihexadec 9 enoyl sn glycerol 3 phosphate [cytosol] => ADP [cytosol] + H+ [cytosol] + 1 2 dihexadec 9 enoyl sn glycerol 3 phosphate [periplasm] + Phosphate [cytosol]
   Genes: ECW_m1024

197. phosphatidate transport via ABC system n C180 periplasm (PA180abcpp)
   ATP [cytosol] + H2O [cytosol] + 1 2 dioctadecanoyl sn glycerol 3 phosphate [cytosol] => ADP [cytosol] + H+ [cytosol] + 1 2 dioctadecanoyl sn glycerol 3 phosphate [periplasm] + Phosphate [cytosol]
   Genes: ECW_m1024

198. phosphatidate transport via ABC system n C181 periplasm (PA181abcpp)
   ATP [cytosol] + H2O [cytosol] + 1 2 dioctadec 11 enoyl sn glycerol 3 phosphate [cytosol] => ADP [cytosol] + H+ [cytosol] + 1 2 dioctadec 11 enoyl sn glycerol 3 phosphate [periplasm] + Phosphate [cytosol]
   Genes: ECW_m1024

199. phenylacetaldehyde reversible transport via proton symport periplasm (PACALDt2rpp)
   H+ [periplasm] + Phenylacetaldehyde [periplasm] <=> H+ [cytosol] + Phenylacetaldehyde [cytosol]

200. phosphatidylethanolamine transport via ABC system n C120 periplasm (PE120abcpp)
   ATP [cytosol] + H2O [cytosol] + phosphatidylethanolamine didodecanoyl n C12 0 [cytosol] => ADP [cytosol] + H+ [cytosol] + phosphatidylethanolamine didodecanoyl n C12 0 [periplasm] + Phosphate [cytosol]
   Genes: ECW_m1024

201. phosphatidylethanolamine transport via ABC system n C140 periplasm (PE140abcpp)
   ATP [cytosol] + H2O [cytosol] + phosphatidylethanolamine ditetradecanoyl n C14 0 [cytosol] => ADP [cytosol] + H+ [cytosol] + phosphatidylethanolamine ditetradecanoyl n C14 0 [periplasm] + Phosphate [cytosol]
   Genes: ECW_m1024

202. phosphatidylethanolamine transport via ABC system n C141 periplasm (PE141abcpp)
   ATP [cytosol] + H2O [cytosol] + phosphatidylethanolamine ditetradec 7 enoyl n C14 1 [cytosol] => ADP [cytosol] + H+ [cytosol] + phosphatidylethanolamine ditetradec 7 enoyl n C14 1 [periplasm] + Phosphate [cytosol]
   Genes: ECW_m1024

203. phosphatidylethanolamine transport via ABC system n C160 periplasm (PE160abcpp)
   ATP [cytosol] + H2O [cytosol] + phosphatidylethanolamine dihexadecanoyl n C16 0 [cytosol] => ADP [cytosol] + H+ [cytosol] + phosphatidylethanolamine dihexadecanoyl n C16 0 [periplasm] + Phosphate [cytosol]
   Genes: ECW_m1024

204. phosphatidylethanolamine transport via ABC system n C161 periplasm (PE161abcpp)
   ATP [cytosol] + H2O [cytosol] + phosphatidylethanolamine dihexadec 9enoyl n C16 1 [cytosol] => ADP [cytosol] + H+ [cytosol] + phosphatidylethanolamine dihexadec 9enoyl n C16 1 [periplasm] + Phosphate [cytosol]
   Genes: ECW_m1024

205. phosphatidylethanolamine transport via ABC system n C180 periplasm (PE180abcpp)
   ATP [cytosol] + H2O [cytosol] + phosphatidylethanolamine dioctadecanoyl n C18 0 [cytosol] => ADP [cytosol] + H+ [cytosol] + phosphatidylethanolamine dioctadecanoyl n C18 0 [periplasm] + Phosphate [cytosol]
   Genes: ECW_m1024

206. phosphatidylethanolamine transport via ABC system n C181 periplasm (PE181abcpp)
   ATP [cytosol] + H2O [cytosol] + phosphatidylethanolamine dioctadec 11 enoyl n C18 1 [cytosol] => ADP [cytosol] + H+ [cytosol] + phosphatidylethanolamine dioctadec 11 enoyl n C18 1 [periplasm] + Phosphate [cytosol]
   Genes: ECW_m1024

207. phosphatidylglycerol transport via ABC system n C120 periplasm (PG120abcpp)
   ATP [cytosol] + H2O [cytosol] + Phosphatidylglycerol didodecanoyl n C12 0 [cytosol] => ADP [cytosol] + H+ [cytosol] + Phosphatidylglycerol didodecanoyl n C12 0 [periplasm] + Phosphate [cytosol]
   Genes: ECW_m1024

208. phosphatidylglycerol transport via ABC system n C140 periplasm (PG140abcpp)
   ATP [cytosol] + H2O [cytosol] + Phosphatidylglycerol ditetradecanoyl n C14 0 [cytosol] => ADP [cytosol] + H+ [cytosol] + Phosphatidylglycerol ditetradecanoyl n C14 0 [periplasm] + Phosphate [cytosol]
   Genes: ECW_m1024

209. phosphatidylglycerol transport via ABC system n C141 periplasm (PG141abcpp)
   ATP [cytosol] + H2O [cytosol] + Phosphatidylglycerol ditetradec 7 enoyl n C14 1 [cytosol] => ADP [cytosol] + H+ [cytosol] + Phosphatidylglycerol ditetradec 7 enoyl n C14 1 [periplasm] + Phosphate [cytosol]
   Genes: ECW_m1024

210. phosphatidylglycerol transport via ABC system n C160 periplasm (PG160abcpp)
   ATP [cytosol] + H2O [cytosol] + Phosphatidylglycerol dihexadecanoyl n C16 0 [cytosol] => ADP [cytosol] + H+ [cytosol] + Phosphatidylglycerol dihexadecanoyl n C16 0 [periplasm] + Phosphate [cytosol]
   Genes: ECW_m1024

211. phosphatidylglycerol transport via ABC system n C161 periplasm (PG161abcpp)
   ATP [cytosol] + H2O [cytosol] + Phosphatidylglycerol dihexadec 9 enoyl n C16 1 [cytosol] => ADP [cytosol] + H+ [cytosol] + Phosphatidylglycerol dihexadec 9 enoyl n C16 1 [periplasm] + Phosphate [cytosol]
   Genes: ECW_m1024

212. phosphatidylglycerol transport via ABC system n C180 periplasm (PG180abcpp)
   ATP [cytosol] + H2O [cytosol] + Phosphatidylglycerol dioctadecanoyl n C18 0 [cytosol] => ADP [cytosol] + H+ [cytosol] + Phosphatidylglycerol dioctadecanoyl n C18 0 [periplasm] + Phosphate [cytosol]
   Genes: ECW_m1024

213. phosphatidylglycerol transport via ABC system n C181 periplasm (PG181abcpp)
   ATP [cytosol] + H2O [cytosol] + Phosphatidylglycerol dioctadec 11 enoyl n C18 1 [cytosol] => ADP [cytosol] + H+ [cytosol] + Phosphatidylglycerol dioctadec 11 enoyl n C18 1 [periplasm] + Phosphate [cytosol]
   Genes: ECW_m1024

214. phosphatidylglycerophosphate transport via ABC system n C120 periplasm (PGP120abcpp)
   ATP [cytosol] + H2O [cytosol] + Phosphatidylglycerophosphate didodecanoyl n C12 0 [cytosol] => ADP [cytosol] + H+ [cytosol] + Phosphatidylglycerophosphate didodecanoyl n C12 0 [periplasm] + Phosphate [cytosol]
   Genes: ECW_m1024

215. phosphatidylglycerophosphate transport via ABC system n C140 periplasm (PGP140abcpp)
   ATP [cytosol] + H2O [cytosol] + Phosphatidylglycerophosphate ditetradecanoyl n C14 0 [cytosol] => ADP [cytosol] + H+ [cytosol] + Phosphatidylglycerophosphate ditetradecanoyl n C14 0 [periplasm] + Phosphate [cytosol]
   Genes: ECW_m1024

216. phosphatidylglycerophosphate transport via ABC system n C141 periplasm (PGP141abcpp)
   ATP [cytosol] + H2O [cytosol] + Phosphatidylglycerophosphate ditetradec 7 enoyl n C14 1 [cytosol] => ADP [cytosol] + H+ [cytosol] + Phosphatidylglycerophosphate ditetradec 7 enoyl n C14 1 [periplasm] + Phosphate [cytosol]
   Genes: ECW_m1024

217. phosphatidylglycerophosphate transport via ABC system n C160 periplasm (PGP160abcpp)
   ATP [cytosol] + H2O [cytosol] + Phosphatidylglycerophosphate dihexadecanoyl n C16 0 [cytosol] => ADP [cytosol] + H+ [cytosol] + Phosphatidylglycerophosphate dihexadecanoyl n C16 0 [periplasm] + Phosphate [cytosol]
   Genes: ECW_m1024

218. phosphatidylglycerophosphate transport via ABC system n C161 periplasm (PGP161abcpp)
   ATP [cytosol] + H2O [cytosol] + Phosphatidylglycerophosphate dihexadec 9 enoyl n C16 1 [cytosol] => ADP [cytosol] + H+ [cytosol] + Phosphatidylglycerophosphate dihexadec 9 enoyl n C16 1 [periplasm] + Phosphate [cytosol]
   Genes: ECW_m1024

219. phosphatidylglycerophosphate transport via ABC system n C180 periplasm (PGP180abcpp)
   ATP [cytosol] + H2O [cytosol] + Phosphatidylglycerophosphate dioctadecanoyl n C18 0 [cytosol] => ADP [cytosol] + H+ [cytosol] + Phosphatidylglycerophosphate dioctadecanoyl n C18 0 [periplasm] + Phosphate [cytosol]
   Genes: ECW_m1024

220. phosphatidylglycerophosphate transport via ABC system n C181 periplasm (PGP181abcpp)
   ATP [cytosol] + H2O [cytosol] + Phosphatidylglycerophosphate dioctadec 11 enoyl n C18 1 [cytosol] => ADP [cytosol] + H+ [cytosol] + Phosphatidylglycerophosphate dioctadec 11 enoyl n C18 1 [periplasm] + Phosphate [cytosol]
   Genes: ECW_m1024

221. protoheme transport via ABC system periplasm (PHEMEabcpp), EC 3.6.3.41
   ATP [cytosol] + H2O [cytosol] + Protoheme [cytosol] => ADP [cytosol] + H+ [cytosol] + Protoheme [periplasm] + Phosphate [cytosol]
   Genes: ECW_m2401 and ECW_m2400 and ECW_m2399

222. L phenylalanine reversible transport via proton symport periplasm (PHEt2rpp)
   H+ [periplasm] + L Phenylalanine [periplasm] <=> H+ [cytosol] + L Phenylalanine [cytosol]
   Genes: ECW_m0628 or ECW_m0109

223. Pantothenate sodium symporter periplasm (PNTOt4pp)
   Sodium [periplasm] + R Pantothenate [periplasm] => Sodium [cytosol] + R Pantothenate [cytosol]
   Genes: ECW_m3524

224. propanal transport via channel periplasm (PPALtpp)
   Propanal [cytosol] <=> Propanal [periplasm]

225. NaPropionate symporter periplasm (PPAt4pp)
   Sodium [periplasm] + Propionate n C3 0 [periplasm] => Sodium [cytosol] + Propionate n C3 0 [cytosol]
   Genes: ECW_m1126

226. 3 phenylpropionate transport via proton symport reversible periplasm (PPPNt2rpp)
   H+ [periplasm] + Phenylpropanoate [periplasm] <=> H+ [cytosol] + Phenylpropanoate [cytosol]
   Genes: ECW_m2762

227. L Prolinylglycine Pro Gly transport via ABC system periplasm (PROGLYabcpp)
   ATP [cytosol] + H2O [cytosol] + L Prolinylglycine [periplasm] => ADP [cytosol] + H+ [cytosol] + Phosphate [cytosol] + L Prolinylglycine [cytosol]
   Genes: ECW_m3810 and ECW_m3809 and ECW_m3808 and ECW_m3807 and ECW_m3806

228. L proline transport via ABC system periplasm (PROabcpp)
   ATP [cytosol] + H2O [cytosol] + L Proline [periplasm] => ADP [cytosol] + H+ [cytosol] + Phosphate [cytosol] + L Proline [cytosol]
   Genes: ECW_m2874 and ECW_m2875 and ECW_m2876

229. L proline reversible transport via proton symport periplasm (PROt2rpp)
   H+ [periplasm] + L Proline [periplasm] <=> H+ [cytosol] + L Proline [cytosol]
   Genes: ECW_m4471

230. NaProline L symporter periplasm (PROt4pp)
   Sodium [periplasm] + L Proline [periplasm] => Sodium [cytosol] + L Proline [cytosol]
   Genes: ECW_m1126

231. psicoselysine transport via proton symport periplasm (PSCLYSt2pp)
   H+ [periplasm] + psicoselysine [periplasm] => H+ [cytosol] + psicoselysine [cytosol]
   Genes: ECW_m3626

232. putrescine transport via ABC system periplasm (PTRCabcpp), EC 3.6.3.31
   ATP [cytosol] + H2O [cytosol] + Putrescine [periplasm] => ADP [cytosol] + H+ [cytosol] + Phosphate [cytosol] + Putrescine [cytosol]
   Genes: (ECW_m1568 and ECW_m1569 and ECW_m1570 and ECW_m1571) or (ECW_m0962 and ECW_m0963 and ECW_m0964 and ECW_m0965) or (ECW_m1234 and ECW_m1233 and ECW_m1232 and ECW_m1231)

233. putrescineornithine antiporter periplasm (PTRCORNt7pp)
   Ornithine [cytosol] + Putrescine [periplasm] <=> Ornithine [periplasm] + Putrescine [cytosol]
   Genes: ECW_m0742

234. arginineornithine antiporter periplasm (ARGORNt7pp)
   L Arginine [periplasm] + Ornithine [cytosol] <=> L Arginine [cytosol] + Ornithine [periplasm]
   Genes: ECW_m1770

235. Arginineagmatine antiport periplasm (ARGAGMt7pp)
   Agmatine [cytosol] + L Arginine [periplasm] <=> Agmatine [periplasm] + L Arginine [cytosol]
   Genes: ECW_m4475

236. L arginine transport out via proton antiport cytoplasm to periplasm (ARGt3pp)
   L Arginine [cytosol] + H+ [periplasm] => L Arginine [periplasm] + H+ [cytosol]
   Genes: ECW_m3178

237. L arginine transport via ABC system periplasm (ARGabcpp), EC 3.6.3.21
   L Arginine [periplasm] + ATP [cytosol] + H2O [cytosol] => ADP [cytosol] + L Arginine [cytosol] + H+ [cytosol] + Phosphate [cytosol]
   Genes: (ECW_m2499 and ECW_m2496 and ECW_m2495 and ECW_m2497) or (ECW_m0971 and ECW_m0968 and ECW_m0969 and ECW_m0972 and ECW_m0970)

238. ornithine transport via ABC system periplasm (ORNabcpp), EC 3.6.3.21
   ATP [cytosol] + H2O [cytosol] + Ornithine [periplasm] => ADP [cytosol] + H+ [cytosol] + Ornithine [cytosol] + Phosphate [cytosol]
   Genes: ECW_m2499 and ECW_m2496 and ECW_m2495 and ECW_m2497

239. putrescine transport in via proton symport (PTRCt2pp)
   H+ [periplasm] + Putrescine [periplasm] => H+ [cytosol] + Putrescine [cytosol]
   Genes: ECW_m1392 or ECW_m0742

240. D ribose transport via ABC system periplasm (RIBabcpp), EC 3.6.3.17
   ATP [cytosol] + H2O [cytosol] + D Ribose [periplasm] => ADP [cytosol] + H+ [cytosol] + Phosphate [cytosol] + D Ribose [cytosol]
   Genes: ECW_m4592 and ECW_m4589 and ECW_m4590 and ECW_m4591

241. L rhamnose transport via proton symport periplasm (RMNtpp)
   H+ [periplasm] + L Rhamnose [periplasm] => H+ [cytosol] + L Rhamnose [cytosol]
   Genes: ECW_m4216

242. D sorbitol transport via PEPPyr PTS periplasm (SBTptspp)
   Phosphoenolpyruvate [cytosol] + D Sorbitol [periplasm] => Pyruvate [cytosol] + D Sorbitol 6 phosphate [cytosol]
   Genes: ECW_m2644 and ECW_m2645 and ECW_m2901 and ECW_m2903 and ECW_m2902

243. L serine reversible transport via proton symport periplasm (SERt2rpp)
   H+ [periplasm] + L Serine [periplasm] <=> H+ [cytosol] + L Serine [cytosol]
   Genes: ECW_m3006 or ECW_m3385

244. L serine via sodium symport periplasm (SERt4pp)
   Sodium [periplasm] + L Serine [periplasm] => Sodium [cytosol] + L Serine [cytosol]
   Genes: ECW_m3356

245. shikimate transport in via proton symport periplasm (SKMt2pp)
   H+ [periplasm] + Shikimate [periplasm] => H+ [cytosol] + Shikimate [cytosol]
   Genes: ECW_m2153

246. spermidine transport via ABC system periplasm (SPMDabcpp), EC 3.6.3.31
   ATP [cytosol] + H2O [cytosol] + Spermidine [periplasm] => ADP [cytosol] + H+ [cytosol] + Phosphate [cytosol] + Spermidine [cytosol]
   Genes: (ECW_m1234 and ECW_m1233 and ECW_m1232 and ECW_m1231) or (ECW_m1568 and ECW_m1569 and ECW_m1570 and ECW_m1571)

247. sucrose transport via PEPPyr periplasm (SUCptspp)
   Phosphoenolpyruvate [cytosol] + Sucrose [periplasm] => Pyruvate [cytosol] + Sucrose 6 phosphate [cytosol]
   Genes: ECW_m2646 and ECW_m2657 and ECW_m2644 and ECW_m2645

248. sulfoacetate transport via ABC system periplasm (SULFACabcpp)
   ATP [cytosol] + H2O [cytosol] + sulfoacetate [periplasm] => ADP [cytosol] + H+ [cytosol] + Phosphate [cytosol] + sulfoacetate [cytosol]
   Genes: ECW_m1046 and ECW_m1043 and ECW_m1044

249. taurine transport via ABC system periplasm (TAURabcpp), EC 3.6.3.36
   ATP [cytosol] + H2O [cytosol] + Taurine [periplasm] => ADP [cytosol] + H+ [cytosol] + Phosphate [cytosol] + Taurine [cytosol]
   Genes: ECW_m0439 and ECW_m0440 and ECW_m0441

250. thioldisulfide reductase DsbC (TDSR1)
   protein disulfide isomerase II oxidized [periplasm] + fused thiol disulfide interchange protein reduced [cytosol] => protein disulfide isomerase II reduced [periplasm] + fused thiol disulfide interchange protein oxidized [cytosol]
   Genes: ECW_m3146 and ECW_m4497

251. thioldisulfide reductase DsbG (TDSR2)
   fused thiol disulfide interchange protein reduced [cytosol] + periplasmic disulfide isomerase/thiol disulphide oxidase oxidized [periplasm] => fused thiol disulfide interchange protein oxidized [cytosol] + periplasmic disulfide isomerase/thiol disulphide oxidase reduced [periplasm]
   Genes: ECW_m4497 and ECW_m0660

252. thymidine transport in via proton symport periplasm (THMDt2pp)
   H+ [periplasm] + Thymidine [periplasm] => H+ [cytosol] + Thymidine [cytosol]
   Genes: ECW_m3222 or ECW_m2625

253. thiamine transport via ABC system periplasm (THMabcpp)
   ATP [cytosol] + H2O [cytosol] + Thiamin [periplasm] => ADP [cytosol] + H+ [cytosol] + Phosphate [cytosol] + Thiamin [cytosol]
   Genes: ECW_m0066 and ECW_m0065 and ECW_m0064

254. thymine transport out via proton antiport periplasm (THYMt3pp)
   H+ [periplasm] + Thymine [cytosol] => H+ [cytosol] + Thymine [periplasm]

255. trehalose transport via PEPPyr PTS periplasm (TREptspp), EC 2.7.1.69
   Phosphoenolpyruvate [cytosol] + Trehalose [periplasm] => Pyruvate [cytosol] + alpha alpha' Trehalose 6 phosphate [cytosol]
   Genes: ECW_m2646 and ECW_m2644 and ECW_m2645 and ECW_m4601

256. L tryptophan reversible transport via proton symport periplasm (TRPt2rpp)
   H+ [periplasm] + L Tryptophan [periplasm] <=> H+ [cytosol] + L Tryptophan [cytosol]
   Genes: ECW_m0109 or ECW_m3431 or ECW_m4008

257. L tyrosine reversible transport via proton symport periplasm (TYRt2rpp)
   H+ [periplasm] + L Tyrosine [periplasm] <=> H+ [cytosol] + L Tyrosine [cytosol]
   Genes: ECW_m2081 or ECW_m0109 or ECW_m0628

258. uracil transport in via proton symport periplasm (URAt2pp)
   H+ [periplasm] + Uracil [periplasm] => H+ [cytosol] + Uracil [cytosol]
   Genes: ECW_m2720

259. uracil transport in via proton symport reversible periplasm (URAt2rpp)
   H+ [periplasm] + Uracil [periplasm] <=> H+ [cytosol] + Uracil [cytosol]
   Genes: ECW_m1116

260. Urea transport via facilitate diffusion periplasm (UREAtpp)
   Urea [periplasm] <=> Urea [cytosol]
   Genes: ECW_m4279

261. uridine transport in via proton symport periplasm (URIt2pp)
   H+ [periplasm] + Uridine [periplasm] => H+ [cytosol] + Uridine [cytosol]
   Genes: ECW_m3222 or ECW_m2625

262. L valine transport via ABC system periplasm (VALabcpp)
   ATP [cytosol] + H2O [cytosol] + L Valine [periplasm] => ADP [cytosol] + H+ [cytosol] + Phosphate [cytosol] + L Valine [cytosol]
   Genes: ECW_m3713 and ECW_m3714 and ECW_m3716 and ECW_m3721 and ECW_m3715

263. L valine reversible transport via proton symport periplasm (VALt2rpp)
   H+ [periplasm] + L Valine [periplasm] <=> H+ [cytosol] + L Valine [cytosol]
   Genes: ECW_m0470

264. xanthine transport in via proton symport periplasm (XANt2pp)
   H+ [periplasm] + Xanthine [periplasm] => H+ [cytosol] + Xanthine [cytosol]
   Genes: ECW_m3931

265. xanthine reversible transport periplasm (XANtpp)
   Xanthine [periplasm] <=> Xanthine [cytosol]

266. L xylulose transport in via proton symport periplasm (XYLUt2pp)
   H+ [periplasm] + L Xylulose [periplasm] => H+ [cytosol] + L Xylulose [cytosol]
   Genes: ECW_m3851 and ECW_m3852 and ECW_m3853

267. D xylose transport via ABC system periplasm (XYLabcpp)
   ATP [cytosol] + H2O [cytosol] + D Xylose [periplasm] => ADP [cytosol] + H+ [cytosol] + Phosphate [cytosol] + D Xylose [cytosol]
   Genes: ECW_m3840 and ECW_m3841 and ECW_m3842

268. D xylose transport in via proton symport periplasm (XYLt2pp)
   H+ [periplasm] + D Xylose [periplasm] => H+ [cytosol] + D Xylose [cytosol]
   Genes: ECW_m4394

269. cellobiose transport via PEPPyr periplasm (CLBptspp)
   Phosphoenolpyruvate [cytosol] + Cellobiose [periplasm] => Pyruvate [cytosol] + Cellobiose 6 phosphate [cytosol]
   Genes: ECW_m1664 and ECW_m1665 and ECW_m1666

270. Salicin transport via PEPPyr periplasm (SALCptspp)
   Phosphoenolpyruvate [cytosol] + Salicin [periplasm] => Pyruvate [cytosol] + Salicin 6 phosphate [cytosol]
   Genes: ECW_m1664 and ECW_m1665 and ECW_m1666

271. L arabinose transport via ABC system periplasm (ARBabcpp), EC 3.6.3.17
   L Arabinose [periplasm] + ATP [cytosol] + H2O [cytosol] => ADP [cytosol] + L Arabinose [cytosol] + H+ [cytosol] + Phosphate [cytosol]
   Genes: ECW_m2075 and ECW_m2074 and ECW_m2073

272. L arabinose transport via proton symport periplasm (ARBt2rpp)
   L Arabinose [periplasm] + H+ [periplasm] <=> L Arabinose [cytosol] + H+ [cytosol]
   Genes: ECW_m3086

273. L arabinose transport via proton antiport periplasm (ARBt3ipp)
   L Arabinose [cytosol] + H+ [periplasm] => L Arabinose [periplasm] + H+ [cytosol]
   Genes: ECW_m1657

274. LysineCadaverine antiporter periplasm (CADVtpp)
   1 5 Diaminopentane [cytosol] + H+ [periplasm] + L Lysine [periplasm] => 1 5 Diaminopentane [periplasm] + H+ [cytosol] + L Lysine [cytosol]
   Genes: ECW_m4493

275. L lysine transport out via proton antiport cytoplasm to periplasm (LYSt3pp)
   H+ [periplasm] + L Lysine [cytosol] => H+ [cytosol] + L Lysine [periplasm]
   Genes: ECW_m3178

276. L lysine transport via ABC system periplasm (LYSabcpp), EC 3.6.3.21
   ATP [cytosol] + H2O [cytosol] + L Lysine [periplasm] => ADP [cytosol] + H+ [cytosol] + L Lysine [cytosol] + Phosphate [cytosol]
   Genes: ECW_m2499 and ECW_m2496 and ECW_m2495 and ECW_m2497

277. L lysine transport in via proton symport periplasm (LYSt2pp)
   H+ [periplasm] + L Lysine [periplasm] => H+ [cytosol] + L Lysine [cytosol]
   Genes: ECW_m2357

278. D carnitine transport via ABC system periplasm (CRNDabcpp)
   ATP [cytosol] + D Carnitine [periplasm] + H2O [cytosol] => ADP [cytosol] + D Carnitine [cytosol] + H+ [cytosol] + Phosphate [cytosol]
   Genes: ECW_m2874 and ECW_m2875 and ECW_m2876

279. D carnitine outward transport H antiport (CRNDt2rpp)
   D Carnitine [periplasm] + H+ [periplasm] <=> D Carnitine [cytosol] + H+ [cytosol]
   Genes: ECW_m4471

280. L carnitineD carnitine antiporter periplasm (CRNt8pp)
   D Carnitine [cytosol] + L Carnitine [periplasm] => D Carnitine [periplasm] + L Carnitine [cytosol]
   Genes: ECW_m0040

281. L cysteine export via ABC system cytoplasm to periplasm (CYSabc2pp), EC 3.6.3.21
   ATP [cytosol] + L Cysteine [cytosol] + H2O [cytosol] => ADP [cytosol] + L Cysteine [periplasm] + H+ [cytosol] + Phosphate [cytosol]
   Genes: ECW_m0996 and ECW_m0997

282. L cysteine uptake via ABC system periplasm (CYSabcpp), EC 3.6.3.21
   ATP [cytosol] + L Cysteine [periplasm] + H2O [cytosol] => ADP [cytosol] + L Cysteine [cytosol] + H+ [cytosol] + Phosphate [cytosol]

283. L cysteine export via facilitated transport (CYStpp)
   L Cysteine [cytosol] => L Cysteine [periplasm]
   Genes: ECW_m2807 or ECW_m1668

284. formate transport via proton symport uptake only periplasm (FORt2pp)
   Formate [periplasm] + H+ [periplasm] => Formate [cytosol] + H+ [cytosol]
   Genes: ECW_m1014 or ECW_m2715

285. formate transport via diffusion cytoplasm to periplasm (FORtppi)
   Formate [cytosol] => Formate [periplasm]
   Genes: ECW_m1014 or ECW_m2715

286. glutathione export via ABC system cytoplasm to periplasm (GTHRDabc2pp)
   ATP [cytosol] + Reduced glutathione [cytosol] + H2O [cytosol] => ADP [cytosol] + Reduced glutathione [periplasm] + H+ [cytosol] + Phosphate [cytosol]
   Genes: ECW_m0996 and ECW_m0997

287. Reduced glutathione via ABC system periplasm (GTHRDabcpp)
   ATP [cytosol] + Reduced glutathione [periplasm] + H2O [cytosol] => ADP [cytosol] + Reduced glutathione [cytosol] + H+ [cytosol] + Phosphate [cytosol]
   Genes: ECW_m0887 and ECW_m0888 and ECW_m0889 and ECW_m0890

288. Indole transport via proton symport irreversible periplasm (INDOLEt2pp)
   H+ [cytosol] + Indole [cytosol] => H+ [periplasm] + Indole [periplasm]
   Genes: ECW_m3531 and ECW_m3532

289. Indole transport via proton symport reversible periplasm (INDOLEt2rpp)
   H+ [periplasm] + Indole [periplasm] <=> H+ [cytosol] + Indole [cytosol]
   Genes: ECW_m3431

290. Lactose transport via proton aniport periplasm (LCTSt3ipp)
   H+ [periplasm] + Lactose [cytosol] => H+ [cytosol] + Lactose [periplasm]
   Genes: ECW_m2371 or ECW_m0070 or ECW_m1657

291. Lactose transport via proton symport periplasm (LCTStpp)
   H+ [periplasm] + Lactose [periplasm] <=> H+ [cytosol] + Lactose [cytosol]
   Genes: ECW_m0421

292. melibiose transport in via symport periplasm (MELIBt2pp)
   H+ [periplasm] + Melibiose [periplasm] => H+ [cytosol] + Melibiose [cytosol]
   Genes: ECW_m4480

293. melibiose transport in via antiport periplasm (MELIBt3ipp)
   H+ [periplasm] + Melibiose [cytosol] => H+ [cytosol] + Melibiose [periplasm]
   Genes: ECW_m1657

294. L threonine transport via ABC system periplasm (THRabcpp)
   ATP [cytosol] + H2O [cytosol] + L Threonine [periplasm] => ADP [cytosol] + H+ [cytosol] + Phosphate [cytosol] + L Threonine [cytosol]
   Genes: ECW_m3713 and ECW_m3714 and ECW_m3716 and ECW_m3721 and ECW_m3715

295. L threonine efflux transport via proton antiport periplasm (THRt2pp)
   H+ [periplasm] + L Threonine [cytosol] => H+ [cytosol] + L Threonine [periplasm]
   Genes: ECW_m0869 or ECW_m4125

296. L threonine reversible transport via proton symport periplasm (THRt2rpp)
   H+ [periplasm] + L Threonine [periplasm] <=> H+ [cytosol] + L Threonine [cytosol]
   Genes: ECW_m3385

297. L threonine via sodium symport periplasm (THRt4pp)
   Sodium [periplasm] + L Threonine [periplasm] => Sodium [cytosol] + L Threonine [cytosol]
   Genes: ECW_m3356